Pathway figure: Glucose functions are critical in preventing epileptogenesis
Paper: Unifying mechanism behind the onset of acquired epilepsy. Yuri Zilberter, et al. Trends Pharmacol Sci. ;43(2):87-96. PMC9533734, F2
Candidate Homo sapiens genes, from OCR of the figure and alias matching: ATP8A2, SLC16A1, MCAT, MCPH1, TH, FASTK, FOXD3-AS1, SLC2A1, GAPDH, GAPDHP44, GRIN1, GRIN2A, GRIN2B, GRIN2C, GRIN2D, GRIN3A, GRIN3B, DECR1, H6PD, PARP1

Caption: Glucose enters the brain cell via glucose transporters (GLUT) and enters the glycolytic pathway to produce pyruvate which is converted to acetyl coenzyme A (Acetyl-CoA) as mitochondrial fuel. The pentose-phosphate pathway metabolizes Glc-6-P produced in glycolysis and utilizes the glutathione pathway to mitigate oxidative stress (see details in []). NADH oxidase (NOX), a major contributor to oxidative stress, can be activated in neurons (and potentially astrocytes) by NMDA receptors as well as by amyloid-β (Aβ1–42). Reactive oxygen species (ROS) depress glycolysis via inhibition of glyceraldehyde 3-phosphate-dehydrogenase (GAPDH) and via overactivation of Poly [ADP-ribose] polymerase 1 (PARP-1) (discussed in [,]).Nuclear factor erythroid 2-related factor 2 (Nrf2)-antioxidant response elements (ARE) signaling regulates the expression of antioxidant proteins. Exogenous pyruvate and ketones (e.g. β-hydroxybutyrate, BHB) enter the cell via monocarboxylate transporters (MCT). Both substrates can substitute glucose for mitochondria fueling, and in addition, in pathological conditions pyruvate restores depressed glycolysis and prevents overactivation of PARP-1, while the ketogenic diet activates the Nrf2 pathway.Figure created with Biorender.com.
